EC 3.6.1.28: thiamine-triphosphatase (BRENDA) (part 1 of 2)
Reaction: thiamine triphosphate + H2O = thiamine diphosphate + phosphate
Class: Hydrolases > Acting on acid anhydrides > In phosphorus-containing anhydrides
Synonyms: phosphatase, thiamine tri-, thiamine triphosphatase, TTPase, ThTPase, 25-kDa thiamine triphosphatase, 25 kDa thiamine triphosphatase, Thtpa
BRENDA pathways: non-pathway related
KEGG pathways: Purine metabolism; Pyrimidine metabolism; Thiamine metabolism
MetaCyc pathways: UTP and CTP dephosphorylation I; pyrimidine deoxyribonucleotides biosynthesis from CTP; pyrimidine deoxyribonucleotides de novo biosynthesis I; pyrimidine deoxyribonucleotides de novo biosynthesis III; pyrimidine deoxyribonucleotides de novo biosynthesis IV; thiamine triphosphate metabolism

Protein:
- Rattus norvegicus, Aneurinibacillus aneurinilyticus, Bos taurus, Homo sapiens, Electrophorus electricus, Gallus gallus, quail, Sus scrofa [Barchi 1972a, Hashitani 1972, Barchi 1972b, Iwata 1974a, Iwata 1974b, Iwata 1975, Matsuda 1991, Barchi 1976a, Barchi 1976b, Iwata 1974c, Barchi 1974, Penttinen 1981, Ogawa 1982, Nishimune 1987, Makarchikov 1992, Bettendorff 1996, Bettendorff 1991a, Makarchikov 1998, Bettendorff 1991b, Makarchikov 2003, Lakaye 2004a, Czerniecki 2004, Szyniarowski Piot 2005, Lakaye 2004b, Kovacevic 2008]
- further papers [Kolas 2015]
- W 1485; Escherichia coli, Escherichia coli W 1485 [Nishimune 1987]
- Thtpa (Q8CGV7); Rattus norvegicus [Kovacevic 2008]
- Thtpa (Q8JZL3); Mus musculus [Lakaye 2004b, Song 2008, Delvaux 2013, Martinez 2015]
- THTPA (Q8MKF1) (calf); Bos taurus [Lakaye 2002]
- THTPA (Q9BU02); Homo sapiens [Lakaye 2002, Szyniarowski Piot 2005, Delvaux 2013]

Reaction and mechanism:
- thiamine triphosphate + H2O = thiamine diphosphate + phosphate (catalytic mechanism); Mus musculus [Song 2008]

Natural substrates and products:
- Thtpa is known to decrease the levels of the energy currency molecule, thiamine triphosphate; Homo sapiens, Rattus norvegicus [Kovacevic 2008]
- thiamine triphosphate + H2O -> thiamine diphosphate + phosphate; Mus musculus, Gallus gallus [Song 2008, Martinez 2015, Kolas 2015]
- thiamine triphosphate + H2O -> thiamine diphosphate + phosphate (enzyme is involved in thiamine metabolism); Rattus norvegicus [Ogawa 1982]
- thiamine triphosphate + H2O -> thiamine diphosphate + phosphate (the enzyme may play a general role in neuronal metabolism rather than a specific role in excitability. There is no apparent correlation between enzyme expression and selective vulnerability of certain brain regions to thiamine deficiency); Rattus norvegicus [Czerniecki 2004]
- thiamine triphosphate + H2O -> thiamine diphosphate + phosphate (thiamine triphosphate may play an important role in the regulation of Cl- permeability); Electrophorus electricus [Bettendorff 1991b]

Substrates and products:
- ATP + H2O -> ADP + phosphate; Rattus norvegicus [Matsuda 1991]
- ATP + H2O -> ADP + phosphate (4% of the activity with thiamine triphosphate); Rattus norvegicus [Iwata 1974b]
- ATP + H2O -> ADP + phosphate (no activity); Bos taurus [Makarchikov 1992]
- ATP + H2O -> ADP + phosphate (no activity with enzyme from brain and liver); Rattus norvegicus [Penttinen 1981]
- ATP + H2O -> ADP + phosphate (the catalytic efficiency is about 4 orders of magnitude lower than for thiamine triphosphate); Homo sapiens [Lakaye 2004a]
- CTP + H2O -> CDP + phosphate; Rattus norvegicus [Barchi 1972b]
- CTP + H2O -> CDP + phosphate (18% of the activity with thiamine triphosphate with liver enzyme, no activity with brain enzyme); Rattus norvegicus [Penttinen 1981]
- CTP + H2O -> CDP + phosphate (at 13% of the activity with thiamine triphosphate); Rattus norvegicus [Hashitani 1972]
- CTP + H2O -> CDP + phosphate (no activity); Bos taurus [Makarchikov 1992]
- GTP + H2O -> GDP + phosphate; Rattus norvegicus [Barchi 1972b, Matsuda 1991]
- GTP + H2O -> GDP + phosphate (14% of the activity with thiamine triphosphate with liver enzyme, no activity with brain enzyme); Rattus norvegicus [Penttinen 1981]
- GTP + H2O -> GDP + phosphate (at 13% of the activity with thiamine triphosphate); Rattus norvegicus [Iwata 1974b]
- GTP + H2O -> GDP + phosphate (at 4% of the activity with thiamine triphosphate); Rattus norvegicus [Hashitani 1972]
- GTP + H2O -> GDP + phosphate (no activity); Bos taurus [Makarchikov 1992]
- ITP + H2O -> IDP + phosphate; Bos taurus [Makarchikov 1998]
- ITP + H2O -> IDP + phosphate (18% of the activity with thiamine triphosphate with liver enzyme, no activity with brain enzyme); Rattus norvegicus [Penttinen 1981]
- ITP + H2O -> IDP + phosphate (no activity); Bos taurus [Makarchikov 1992]
- thiamin triphosphate + H2O -> thiamine diphosphate + phosphate; Rattus norvegicus [Makarchikov 2003]
- thiamine diphosphate + H2O -> thiamine monophosphate + phosphate (28% of the activity with thiamine triphosphate with liver enzyme, 6% of the activity with thiamine triphosphate with brain enzyme); Rattus norvegicus [Penttinen 1981]
- thiamine diphosphate + H2O -> thiamine monophosphate + phosphate (no activity); Bos taurus [Makarchikov 1992]
- thiamine triphosphate + H2O -> thiamine diphosphate + phosphate; Rattus norvegicus, Escherichia coli, Aneurinibacillus aneurinilyticus, Escherichia coli W 1485, Bos taurus, Homo sapiens, Electrophorus electricus, Gallus gallus, Sus scrofa, quail, Mus musculus [Barchi 1972a, Hashitani 1972, Barchi 1972b, Iwata 1974a, Iwata 1974b, Iwata 1975, Matsuda 1991, Barchi 1976a, Barchi 1976b, Iwata 1974c, Barchi 1974, Penttinen 1981, Ogawa 1982, Nishimune 1987, Makarchikov 1992, Bettendorff 1996, Bettendorff 1991a, Makarchikov 1998, Bettendorff 1991b, Makarchikov 2003, Lakaye 2004a, Lakaye 2002, Czerniecki 2004, Szyniarowski Piot 2005, Lakaye 2004b]
- thiamine triphosphate + H2O -> thiamine diphosphate + phosphate; further papers [Kovacevic 2008, Delvaux 2013, Kolas 2015]
- thiamine triphosphate + H2O -> thiamine diphosphate + phosphate (absolute specificity); Homo sapiens, Bos taurus [Lakaye 2002]
- thiamine triphosphate + H2O -> thiamine diphosphate + phosphate (the enzyme is very specific for thiamine triphosphate, mechanism, overview, binding of Mg2+ induces only a minor local conformational change, whereas ThTP binding causes a more global conformational change, free mThTPase has an open cleft fold, the enzyme in the ternary complex adopts a tunnel fold, overview); Mus musculus [Song 2008]
- thiamine triphosphate + H2O -> thiamine diphosphate + phosphate (thiamine triphosphate as Mg2+-thiamine triphosphate complex); Rattus norvegicus [Barchi 1974]
- UTP + H2O -> UDP + phosphate; Rattus norvegicus [Barchi 1972b]
- UTP + H2O -> UDP + phosphate (29% of the activitry with thiamine triphosphate with liver enzyme, no activity with brain enzyme); Rattus norvegicus [Penttinen 1981]
- UTP + H2O -> UDP + phosphate (at 2% of the activity with thiamine triphosphate); Rattus norvegicus [Hashitani 1972]
- UTP + H2O -> UDP + phosphate (no activity); Rattus norvegicus, Bos taurus [Iwata 1974b, Makarchikov 1992]

Metals and ions:
- Ba2+ (7.3% of the activation with Mg2+); Bos taurus [Makarchikov 1992]
- Br- (stimulation by anions with the following order of effectiveness: SCN-, I-, NO3-, Br-, Cl-, membrane-associated enzyme); Rattus norvegicus [Barchi 1972a]
- Ca2+ (12.7% of the activation with Mg2+); Bos taurus [Makarchikov 1992]
- Ca2+ (activates membrane-associated enzyme); Rattus norvegicus [Barchi 1974]
- Ca2+ (divalent cation requirement is fullfilled by Mg2+ or Ca2+ in microsomes and by Mg2+ but not Ca2+ in soluble fraction); Rattus norvegicus [Iwata 1974b]
- Ca2+ (divalent cation requirement is satisfied by Mg2+ or Ca2+); Rattus norvegicus [Iwata 1974c]
- Ca2+ (divalent cation requirement is satisfied by Mg2+, Mn2+ or Ca2+); Rattus norvegicus [Barchi 1972a, Barchi 1976a, Barchi 1974]
- Ca2+ (maximal activation occurs at a cation to substrate ratio of 1:1); Rattus norvegicus [Barchi 1972a]
- Ca2+ the addition of Ca2+ at 5 mM concentration enhances the rate of thiamine triphosphate hydrolysis by a factor of 17-20; Gallus gallus [Kolas 2015]
- Cl- (stimulation by anions with the following decreasing order of effectiveness: SCN-, I-, NO3-, Br-, Cl-, membrane-associated enzyme); Rattus norvegicus [Barchi 1972a]
- I- (stimulation by anions with the following decreasing order of effectiveness: SCN-, I-, NO3-, Br-, Cl-, membrane-associated enzyme); Rattus norvegicus [Barchi 1972a]
- Mg2+ (5 mM, in the absence of Mg2+ the activity is still 40-50% of the maximum); Sus scrofa [Szyniarowski Piot 2005]
- Mg2+ (absolute requirement for divalent cations, Mg2+ is most effective); Bos taurus [Makarchikov 1992]
- Mg2+ (activates); Electrophorus electricus [Bettendorff 1991b]
- Mg2+ (divalent cation requirement is fullfilled by Mg2+ or Ca2+ in microsomes and by Mg2+ but not Ca2+ in soluble fraction); Rattus norvegicus [Iwata 1974b]
- Mg2+ (divalent cation requirement is satisfied by Mg2+ or Ca2+); Rattus norvegicus [Iwata 1974c]
- Mg2+ (divalent cation requirement is satisfied by Mg2+, Mn2+ or Ca2+); Rattus norvegicus [Barchi 1972a, Barchi 1976a, Barchi 1974]
- Mg2+ (enzyme is 5% active in the absence of Mg2+); Homo sapiens [Szyniarowski Piot 2005]
- Mg2+ (maximal activation occurs at a cation to substrate ratio of 1:1); Rattus norvegicus [Barchi 1972a, Barchi 1974]
- Mg2+ (required); Homo sapiens, Mus musculus [Lakaye 2004a, Martinez 2015]
- Mg2+ (required for catalytic activity, not required for substrate binding); Mus musculus [Delvaux 2013]
- Mg2+ (soluble enzyme requires Mg2+, enzyme from membrane is Mg2+-independent); Escherichia coli [Nishimune 1987]
- Mg2+ (the enzyme has an absolute requirement for divalent cations, binding of Mg2+ induces only a minor local conformational change); Mus musculus [Song 2008]
- Mg2+ (the true substrate may be the Mg2+-thiamine-triphosphate complex); Rattus norvegicus [Barchi 1976a]
- Mg2+ the addition of Mg2+ at 5 mM concentration enhances the rate of thiamine triphosphate hydrolysis by a factor of 17-20; Gallus gallus [Kolas 2015]
- Mn2+ (0.1 mM); Homo sapiens [Szyniarowski Piot 2005]
- Mn2+ (30% of the activation with Mg2+); Bos taurus [Makarchikov 1992]
- Mn2+ (divalent cation requirement is satisfied by Mg2+, Mn2+ or Ca2+); Rattus norvegicus [Barchi 1972a, Barchi 1976a, Barchi 1974]
- Mn2+ (maximal activation occurs at a cation to substrate ratio of 1:1); Rattus norvegicus [Barchi 1972a]
- Ni2+ (30% of the activation with Mg2+); Bos taurus [Makarchikov 1992]
- NO3- (stimulation by anions with the following decreasing order of effectiveness: SCN-, I-, NO3-, Br-, Cl-, membrane-associated enzyme. The effect of NO3- is maximal at pH 7-8, it is negligible at pH 6.5); Rattus norvegicus [Barchi 1972a]
- SCN- (stimulation by anions with the following decreasing order of effectiveness: SCN-, I-, NO3-, Br-, Cl-, membrane-associated enzyme); Rattus norvegicus [Barchi 1972a]
- Zn2+ (0.01-0.05 mM at pH 8.0 activates GST-tagged thiamine triphosphatase by about 30% in the presence of Mg2+); Sus scrofa [Szyniarowski Piot 2005]
- Zn2+ (30% of the activation with Mg2+); Bos taurus [Makarchikov 1992]
- Zn2+ (in the presence of Mg2+ at pH 8); Homo sapiens [Szyniarowski Piot 2005]
- Zn2+ (inhibits at micromolar concentrations at pH 8.0, activates at pH 6.0); Homo sapiens [Lakaye 2004a]

Activators (+):
- overexpression of N-myc downstream regulated gene-1, Ndrg-1, leads to upregulation of Thtpa in cancer cells, overview; Homo sapiens, Rattus norvegicus [Kovacevic 2008]
- deoxycholate; Rattus norvegicus [Barchi 1972b]
- Genapol X-080 (activates); Electrophorus electricus [Bettendorff 1991a]
- Lubrol Px (activates); Electrophorus electricus [Bettendorff 1991a]
- Thesit (activates); Electrophorus electricus [Bettendorff 1991a]
- Triton X-100 (activates); Electrophorus electricus [Bettendorff 1991a]

Inhibitors (-):
- ([2-[3-(4-Amino-2-methyl-pyrimidin-5-ylmethyl)-4-methyl-thiazol-5-yl]-ethoxy]-phosphonomethyl-phosphinoylmethyl)-phosphonic acid; Homo sapiens [Lakaye 2004a]
- 1-[(4-amino-2-methyl-5-pyrimidinyl)methyl]-3-(2-hydroxyethyl)-2-methylpyridinium (soluble enzyme: 50% inhibition at 2 mM. Membrane-bound enzyme: no inhibition up to 5 mM); Escherichia coli [Nishimune 1987]
- 4,4'-diisothiocyanostilbene-2,2'-disulfonic acid (1.0 mM, 62% inhibition of membrane-associated enzyme); Rattus norvegicus [Matsuda 1991]
- 4-acetamide-4'-isothiocyanostilbene-2,2'-disulfonic acid (1.0 mM, 36% inhibition of membrane-associated enzyme); Rattus norvegicus [Matsuda 1991]
- 5,5'-dithiobis-2-nitrobenzoic acid; Bos taurus, Homo sapiens [Lakaye 2002]
- acetone; Rattus norvegicus [Iwata 1975]
- ADP; Rattus norvegicus [Barchi 1976b]
- ADP (0.001-1 mM, strong inhibition); Rattus norvegicus [Barchi 1972a]
- ADP (1 mM, strongly inhibits membrane-associated enzyme, soluble enzyme is unaffected); Rattus norvegicus [Barchi 1974]
- ApCp; Rattus norvegicus [Barchi 1976b]
- AppCp; Rattus norvegicus [Barchi 1976b]
- ATP; Rattus norvegicus [Barchi 1976b]
- ATP (1 mM, strongly inhibits membrane-associated enzyme, soluble enzyme is unaffected); Rattus norvegicus [Barchi 1974]
- ATP (soluble enzyme: no inhibition up to 2 mM, membrane-bound enzyme: 50% inhibition at 5 mM); Escherichia coli [Nishimune 1987]
- ATP (very poor inhibitor); Homo sapiens [Lakaye 2004a]
- Br- (soluble enzyme); Rattus norvegicus [Matsuda 1991]
- Br- inhibitory at 150 mM; Gallus gallus [Kolas 2015]
- Ca2+; Rattus norvegicus, Homo sapiens [Barchi 1972b, Szyniarowski Piot 2005]
- Ca2+ (0.1-1.0 mM, in presence of Mg2+, soluble enzymem); Rattus norvegicus [Barchi 1974]
- Ca2+ (0.2 mM CaCl2, 50% inhibition); Rattus norvegicus [Hashitani 1972]
- Ca2+ (Ca2+ inhibits hThTPase activity through competition with Mg2+); Mus musculus [Song 2008]
- Ca2+ (inhibits by competition with Mg2+); Homo sapiens [Lakaye 2004a]
- Ca2+ (physiological concentrations markedly inhibit soluble TTPase); Rattus norvegicus [Iwata 1974b]
- Ca2+ (soluble enzyme: 50% inhibition at 5 mM, membrane-bound enzyme: 20% inhibition at 5 mM); Escherichia coli [Nishimune 1987]
- chlorpromazine (1.0 mM, 61% loss of activity); Rattus norvegicus [Iwata 1974a]
- chlorpromazine (microsomal and soluble enzyme); Rattus norvegicus [Iwata 1975]
- chlorpromazine (microsomal and soluble enzyme; no inhibition in presence of Ca2+); Rattus norvegicus [Iwata 1974c]
- Cl- (soluble enzyme); Rattus norvegicus [Matsuda 1991]
- Cl- inhibitory at 150 mM; Gallus gallus [Kolas 2015]
- Colchicine (1.0 mM, 16% inhibition); Rattus norvegicus [Iwata 1974a]
- deoxycholate; Rattus norvegicus [Barchi 1972a]
- deoxycholate (0.02% w/v); Rattus norvegicus [Iwata 1975, Iwata 1974c]
- desipramine; Rattus norvegicus [Iwata 1975]
- desipramine (microsomal and soluble enzyme); Rattus norvegicus [Iwata 1974c]
- F- (5 mM, 55% inhibition); Rattus norvegicus [Hashitani 1972]
- I- (soluble enzyme); Rattus norvegicus [Matsuda 1991]
- I- inhibitory at 150 mM; Gallus gallus [Kolas 2015]
- imipramine (microsomal and soluble enzyme); Rattus norvegicus [Iwata 1974c]
- Mg2+ (excess of Mg2+ over thiamine triphosphate inhibits); Rattus norvegicus [Barchi 1976a]
- N-dodecyl-N,N-dimethyl-3-amino-1-propanesulfonate; Electrophorus electricus [Bettendorff 1991a]
- NO3- (inhibition at pH 6.0. At pH 7.6 slight but consistent activation at 50 mM NO3-, higher concentrations are inhibitory); Electrophorus electricus [Bettendorff 1991a]
- NO3- (soluble enzyme); Rattus norvegicus [Matsuda 1991]
- NO3- inhibitory at 150 mM; Gallus gallus [Kolas 2015]
- PCMB; Bos taurus, Homo sapiens [Lakaye 2002]
- SCN- (soluble enzyme); Rattus norvegicus [Matsuda 1991]
- SCN- inhibitory at 150 mM; Gallus gallus [Kolas 2015]
- SDS (IC50: about 0.3% W/v. The inhibition is partially reversible, probably due to correct refolding of the denatured enzyme); Homo sapiens [Lakaye 2004a]
- SO42-; Electrophorus electricus [Bettendorff 1991a]
- thiamine beta,gamma-methylene phosphonate; Rattus norvegicus [Barchi 1972a]
- thiamine diphosphate (0.75 mM, 55% inhibition); Rattus norvegicus [Hashitani 1972]
- thiamine diphosphate (soluble enzyme, at levels of substrate 2 to 3 times Km, no inhibition of membrane-associated enzyme); Rattus norvegicus [Barchi 1974]
- thiamine phosphate (0.75 mM, 12% inhibition); Rattus norvegicus [Hashitani 1972]
- thiamine triphosphate; Homo sapiens [Lakaye 2004a]
- thiamine triphosphate (substrate inhibition); Rattus norvegicus [Barchi 1974]
- vanadate (1.0 mM, 27% inhibition of membrane-associated enzyme); Rattus norvegicus [Matsuda 1991]
- Zn2+ (0.5 mM, 59% inhibition of membrane-associated enzyme); Rattus norvegicus [Matsuda 1991]
- Zn2+ (inhibits at micromolar concentrations at pH 8.0, IC50: about 0.015-0.02 mM. Activates at pH 6.0); Homo sapiens [Lakaye 2004a]
- Zn2+ (pH 8.5, IC50: 0.007 mM); Homo sapiens [Szyniarowski Piot 2005]

Ki:
- 0.03 mM for Ca2+ (GST-fused E78K mutant enzyme); Homo sapiens [Szyniarowski Piot 2005]
- 0.15 mM for Ca2+ (GST-fused wild type enzyme); Homo sapiens [Szyniarowski Piot 2005]
- 0.95 mM for thiamine triphosphate; Homo sapiens [Lakaye 2004a]
- 1.2 mM for ([2-[3-(4-Amino-2-methyl-pyrimidin-5-ylmethyl)-4-methyl-thiazol-5-yl]-ethoxy]-phosphonomethyl-phosphinoylmethyl)-phosphonic acid; Homo sapiens [Lakaye 2004a]
- 2 mM for 1-[(4-amino-2-methyl-5-pyrimidinyl)methyl]-3-(2-hydroxyethyl)-2-methylpyridinium (soluble enzyme); Escherichia coli [Nishimune 1987]

IC50:
- 0.007 mM for Zn2+ (pH 8.5, IC50: 0.007 mM); Homo sapiens [Szyniarowski Piot 2005]
- 0.015-0.02 mM for Zn2+ (inhibits at micromolar concentrations at pH 8.0, IC50: about 0.015-0.02 mM. Activates at pH 6.0); Homo sapiens [Lakaye 2004a]

KM:
- kinetics; Mus musculus [Song 2008]
- 0.008 mM for thiamine triphosphate (wild-type, pH 8.5, 37°C); Mus musculus [Delvaux 2013]
- 0.009 mM for thiamine triphosphate (mutant K65A, pH 8.5, 37°C); Mus musculus [Delvaux 2013]
- 0.012 mM for thiamine triphosphate (mutant K11A, pH 8.5, 37°C); Mus musculus [Delvaux 2013]
- 0.013 mM for thiamine triphosphate (mutant E81A, pH 8.5, 37°C); Mus musculus [Delvaux 2013]
- 0.016 mM for thiamine triphosphate (enzyme from brain); Rattus norvegicus [Makarchikov 2003]
- 0.0201 mM for thiamine triphosphate (enzyme from embryonic brain); Rattus norvegicus [Makarchikov 2003]
- 0.0211 mM for thiamin triphosphate (enzyme from liver); Bos taurus [Makarchikov 2003]
- 0.0228 mM for thiamine triphosphate (enzyme from kidney); Rattus norvegicus [Makarchikov 2003]
- 0.025 mM for thiamine triphosphate; Mus musculus [Lakaye 2004b]
- 0.0253 mM for thiamine triphosphate (enzyme from embryonic liver); Rattus norvegicus [Makarchikov 2003]
- 0.0278 mM for thiamine triphosphate (enzyme from liver); Rattus norvegicus [Makarchikov 2003]
- 0.0338 mM for thiamin triphosphate (enzyme from spleen); Bos taurus [Makarchikov 2003]
- 0.0359 mM for thiamin triphosphate (enzyme from trapezius); Bos taurus [Makarchikov 2003]
- 0.0388 mM for thiamin triphosphate (enzyme from lung); Bos taurus [Makarchikov 2003]
- 0.039 mM for thiamine triphosphate; Bos taurus [Lakaye 2002]
- 0.0406 mM for thiamin triphosphate (enzyme from heart); Bos taurus [Makarchikov 2003]
- 0.042 mM for thiamine triphosphate (mutant Y79A, pH 8.5, 37°C); Mus musculus [Delvaux 2013]
- 0.043 mM for thiamine triphosphate; Bos taurus [Makarchikov 1992]
- 0.0441 mM for thiamin triphosphate (enzyme from brain); Bos taurus [Makarchikov 2003]
- 0.0446 mM for thiamin triphosphate (enzyme from duodenum); Bos taurus [Makarchikov 2003]
- 0.0451 mM for thiamin triphosphate (enzyme from kidney); Bos taurus [Makarchikov 2003]
- 0.0455 mM for thiamine triphosphate (with 10 mM Mg2+, at pH 8.9); Bos taurus [Makarchikov 1998]
- 0.0495 mM for thiamine triphosphate (enzyme from kidney); Sus scrofa [Makarchikov 2003]
- 0.056 mM for thiamine triphosphate; Homo sapiens [Bettendorff 1996]
- 0.07 mM for thiamine triphosphate (membrane-bound enzyme); Escherichia coli [Nishimune 1987]
- 0.1043 mM for ITP; Bos taurus [Makarchikov 1998]
- 0.126 mM for thiamin triphosphate; Homo sapiens [Makarchikov 2003]
- 0.126 mM for thiamine triphosphate; Homo sapiens [Lakaye 2002]
- 0.15 mM for thiamine triphosphate (wild type enzyme); Homo sapiens [Szyniarowski Piot 2005]
- 0.154 mM for thiamine triphosphate (untagged recombinant enzyme); Homo sapiens [Lakaye 2004a]
- 0.2 mM for thiamine triphosphate; Sus scrofa [Szyniarowski Piot 2005]
- 0.2 mM for thiamine triphosphate (mutant D37A, pH 8.5, 37°C); Mus musculus [Delvaux 2013]
- 0.25 mM for thiamine triphosphate (GST-fused E63Q mutant enzyme); Homo sapiens [Szyniarowski Piot 2005]
- 0.55 mM for thiamine triphosphate (mutant W53A, pH 8.5, 37°C); Mus musculus [Delvaux 2013]
- 0.6 mM for Mg2+-thiamine triphosphate complex; Rattus norvegicus [Barchi 1974]
- 0.62 mM for thiamine triphosphate (mutant Y39A, pH 8.5, 37°C); Mus musculus [Delvaux 2013]
- 0.74 mM for thiamine triphosphate (mutant K193A, pH 8.5, 37°C); Mus musculus [Delvaux 2013]
- 0.9 mM for thiamine triphosphate (soluble enzyme); Escherichia coli [Nishimune 1987]
- 1.2 mM for thiamine triphosphate; Rattus norvegicus [Hashitani 1972, Barchi 1974]
- 1.4 mM for thiamine triphosphate (soluble enzyme, activated by Mg2+); Rattus norvegicus [Barchi 1972a]
- 1.5 mM for thiamine triphosphate (membrane-associated enzyme, activated by Ca2+ or Mg2+); Rattus norvegicus [Barchi 1972a]
- 2 mM for thiamine triphosphate (soluble enzyme, activated by Ca2+); Rattus norvegicus [Barchi 1972a]
- 2.8 mM for thiamine triphosphate (mutant D147A, pH 8.5, 37°C); Mus musculus [Delvaux 2013]
- 3.7 mM for ATP (in presence of 8 mM ATP); Homo sapiens [Lakaye 2004a]

kcat:
- 0.019 s-1 for thiamine triphosphate (mutant K65A, pH 8.5, 37°C); Mus musculus [Delvaux 2013]
- 0.24 s-1 for ATP (in presence of 8 mM Mg2+); Homo sapiens [Lakaye 2004a]
- 0.64 s-1 for thiamine triphosphate (mutant Y39A, pH 8.5, 37°C); Mus musculus [Delvaux 2013]
- 1.5 s-1 for thiamine triphosphate (mutant K193A, pH 8.5, 37°C); Mus musculus [Delvaux 2013]
- 14.1 s-1 for thiamine triphosphate (mutant E81A, pH 8.5, 37°C); Mus musculus [Delvaux 2013]
- 140 s-1 for thiamine triphosphate; Homo sapiens [Lakaye 2004a]
- 2.6 s-1 for thiamine triphosphate (mutant D147A, pH 8.5, 37°C); Mus musculus [Delvaux 2013]
- 2.8 s-1 for thiamine triphosphate (mutant D37A, pH 8.5, 37°C); Mus musculus [Delvaux 2013]
- 23 s-1 for thiamine triphosphate (wild-type, pH 8.5, 37°C); Mus musculus [Delvaux 2013]
- 240 s-1 for thiamine triphosphate; Homo sapiens, Bos taurus [Lakaye 2002]
- 4.4 s-1 for thiamine triphosphate (mutant W53A, pH 8.5, 37°C); Mus musculus [Delvaux 2013]
- 6 s-1 for thiamine triphosphate (mutant K11A, pH 8.5, 37°C); Mus musculus [Delvaux 2013]
- 6 s-1 for thiamine triphosphate (mutant Y79A, pH 8.5, 37°C); Mus musculus [Delvaux 2013]

kcat/KM:
- 1000 mM-1 s-1 for thiamine triphosphate (mutant D147A, pH 8.5, 37°C); Mus musculus [Delvaux 2013]
- 1000 mM-1 s-1 for thiamine triphosphate (mutant E81A, pH 8.5, 37°C); Mus musculus [Delvaux 2013]
- 1000 mM-1 s-1 for thiamine triphosphate (mutant Y39A, pH 8.5, 37°C); Mus musculus [Delvaux 2013]
- 14 mM-1 s-1 for thiamine triphosphate (mutant D37A, pH 8.5, 37°C); Mus musculus [Delvaux 2013]
- 140 mM-1 s-1 for thiamine triphosphate (mutant Y79A, pH 8.5, 37°C); Mus musculus [Delvaux 2013]
- 2000 mM-1 s-1 for thiamine triphosphate (mutant K193A, pH 8.5, 37°C); Mus musculus [Delvaux 2013]
- 2000 mM-1 s-1 for thiamine triphosphate (mutant K65A, pH 8.5, 37°C); Mus musculus [Delvaux 2013]
- 3000 mM-1 s-1 for thiamine triphosphate (wild-type, pH 8.5, 37°C); Mus musculus [Delvaux 2013]
- 500 mM-1 s-1 for thiamine triphosphate (mutant K11A, pH 8.5, 37°C); Mus musculus [Delvaux 2013]
- 8000 mM-1 s-1 for thiamine triphosphate (mutant W53A, pH 8.5, 37°C); Mus musculus [Delvaux 2013]

Specific activity:
- 0.0003 µmol/min/mg (activity in quadriceps); quail [Makarchikov 2003]
- 0.0006 µmol/min/mg (activity in brain); quail [Makarchikov 2003]
- 0.0006 µmol/min/mg (activity in heart); quail [Makarchikov 2003]
- 0.0008 µmol/min/mg (activity in kidney); quail [Makarchikov 2003]
- 0.0024 µmol/min/mg (activity in liver); quail [Makarchikov 2003]
- 0.0114 µmol/min/mg (activity in brain); Gallus gallus [Makarchikov 2003]
- 0.0125 µmol/min/mg (activity in skeletal muscle); Sus scrofa [Makarchikov 2003]
- 0.0162 µmol/min/mg (activity in kidney); Sus scrofa [Makarchikov 2003]
- 0.033 µmol/min/mg (duodenum); Bos taurus [Makarchikov 2003]
- 0.041 µmol/min/mg (purified GST-tagged thiamine triphosphatase, 37°C, pH 8.2, 4 mM MgCl2, 0.5 mM thiamine triphosphate); Sus scrofa [Szyniarowski Piot 2005]
- 0.048 µmol/min/mg (wild type enzyme from supernatant, at 37°C, 50 mM Na-TAPS pH 8.5, 8 mM MgCl2, 0.5 mM thiamine triphosphate); Sus scrofa [Szyniarowski Piot 2005]
- 0.052 µmol/min/mg (activity in quadriceps); Rattus norvegicus [Makarchikov 2003]
- 0.057 µmol/min/mg (cerebellum); Homo sapiens [Makarchikov 2003]
- 0.09 µmol/min/mg (K85E-mutated GST-tagged thiamine triphosphatase, pH 8.2, in the presence of 5 mM Na-EDTA); Sus scrofa [Szyniarowski Piot 2005]
- 0.169 µmol/min/mg (trapezius muscle); Bos taurus [Makarchikov 2003]
- 0.189 µmol/min/mg (activity in kidney); Rattus norvegicus [Makarchikov 2003]
- 0.217 µmol/min/mg (heart); Bos taurus [Makarchikov 2003]
- 0.22 µmol/min/mg (lymph node); Bos taurus [Makarchikov 2003]
- 0.275 µmol/min/mg (spleen); Bos taurus [Makarchikov 2003]
- 0.299 µmol/min/mg (activity in liver); Rattus norvegicus [Makarchikov 2003]
- 0.309 µmol/min/mg (brain); Bos taurus [Makarchikov 2003]
- 0.333 µmol/min/mg (lung); Bos taurus [Makarchikov 2003]
- 0.354 µmol/min/mg (liver); Bos taurus [Makarchikov 2003]
- 0.377 µmol/min/mg (kidney); Bos taurus [Makarchikov 2003]
- 0.437 µmol/min/mg (activity in brain); Rattus norvegicus [Makarchikov 2003]
- 0.45 µmol/min/mg (K85E-mutated GST-tagged thiamine triphosphatase, pH 8.2, in the presence of 0.04 mM ZnSO4); Sus scrofa [Szyniarowski Piot 2005]
- 0.55 µmol/min/mg (K85E-mutated GST-tagged thiamine triphosphatase, pH 8.2, in the presence of 0.2 mM ZnSO4); Sus scrofa [Szyniarowski Piot 2005]
- 0.59 µmol/min/mg (K85E-mutated GST-tagged thiamine triphosphatase, pH 8.2, in the presence of 4 mM MgCl2 + 4 mM CaCl2); Sus scrofa [Szyniarowski Piot 2005]
- 0.63 µmol/min/mg (K85E-mutated GST-tagged thiamine triphosphatase, pH 8.2, in the presence of 0.1 mM ZnSO4); Sus scrofa [Szyniarowski Piot 2005]
- 0.932 µmol/min/mg (activity in pectoralis muscle); Gallus gallus [Makarchikov 2003]
- 0.99 µmol/min/mg (K85E-mutated GST-tagged thiamine triphosphatase, pH 8.2, in the presence of 4 mM MgCl2 + 1 mM CaCl2); Sus scrofa [Szyniarowski Piot 2005]
- 1.69 µmol/min/mg; Rattus norvegicus [Hashitani 1972]
- 1.7 µmol/min/mg (K85E-mutated GST-tagged thiamine triphosphatase, pH 8.2, in the presence of 4 mM MgCl2); Sus scrofa [Szyniarowski Piot 2005]
- 1.9 µmol/min/mg (K85E-mutated GST-tagged thiamine triphosphatase, pH 8.2, in the presence of 4 mM MgCl2 + 0.1 mM ZnSO4); Sus scrofa [Szyniarowski Piot 2005]
- 103 µmol/min/mg; Homo sapiens, Bos taurus [Lakaye 2002]
- 140 µmol/min/mg (purified recombinant enzyme); Homo sapiens [Lakaye 2004a]
- 2.55 µmol/min/mg (K85E-mutated GST-tagged thiamine triphosphatase, pH 8.2, in the presence of 4 mM MgCl2 + 0.04 mM ZnSO4); Sus scrofa [Szyniarowski Piot 2005]
- 225 µmol/min/mg (pure untagged recombinant thiamine triphosphatase, 37°C, pH 8.2); Homo sapiens [Szyniarowski Piot 2005]
- 3.08 µmol/min/mg (K85E-mutated GST-tagged thiamine triphosphatase, pH 8.2, in the presence of 1 mM MnCl2); Sus scrofa [Szyniarowski Piot 2005]
- 3.3 µmol/min/mg (K85E-mutated GST-tagged thiamine triphosphatase, pH 8.2, in the presence of 0.05 mM MnCl2); Sus scrofa [Szyniarowski Piot 2005]
- 3.45 µmol/min/mg (K85E-mutated GST-tagged thiamine triphosphatase, pH 8.2, in the presence of 0.1 mM MnCl2); Sus scrofa [Szyniarowski Piot 2005]
- 4.5 µmol/min/mg (wild type thiamine triphosphatase from supernatant); Homo sapiens [Szyniarowski Piot 2005]
- 648 µmol/min/mg; Bos taurus [Makarchikov 1992]

References:
[Barchi 1972a] Barchi, R.L.; Braun, P.E. A membrane-associated thiamine triphosphatase from rat brain. Properties of the enzyme (1972), J. Biol. Chem., 247, 7668-7673.
[Hashitani 1972] Hashitani, Y.; Cooper, J.R. The partial purification of thiamine triphosphatase from rat brain (1972), J. Biol. Chem., 247, 2117-2119.
[Barchi 1972b] Barchi, R.L.; Braun, P.E. Thiamine triphosphatase in the nervous system (1972), Biochim. Biophys. Acta, 255, 402-405.
[Iwata 1974a] Iwata, H.; Baba, A.; Matsuda, T.; Terashita, Z.; Ishii, K. Role of thiamine metabolism in the central nervous system. II. Effects of various agents on thiamine triphosphatase activity in rat brain (1974), Jpn. J. Pharmacol., 24, 825-829.
[Iwata 1974b] Iwata, H.; Baba, A.; Matsuda, T. Role of thiamine metabolism in the central nervous system. I. Basic properties of thiamine triphosphatase in rat brain (1974), Jpn. J. Pharmacol., 24, 817-823.
[Iwata 1975] Iwata, H.; Baba, A.; Matsuda, T.; Terashita, Z. Properties of thiamine di- and triphosphatases in rat brain microsomes: effects of chlorpromazine (1975), J. Neurochem., 24, 1209-1213.
[Matsuda 1991] Matsuda, T.; Tonomura, H.; Baba, A.; Iwata, H. Membrane-associated thiamine triphosphatase in rat skeletal muscle (1991), Int. J. Biochem., 23, 1111-1114.
[Barchi 1976a] Barchi, R.L.; Viale, R.O. Membrane-associated thiamin triphosphatase. II. Activation by divalent cations (1976), J. Biol. Chem., 251, 193-197.
[Barchi 1976b] Barchi, R.L. Membrane thiamine triphosphatase from rat brain: inhibition by ATP and ADP (1976), J. Neurochem., 26, 715-720.
[Iwata 1974c] Iwata, H.; Baba, A.; Matsuda, T.; Terashita, Z. Some properties of the enzyme system degrading phosphorylated thiamines in the brain and the effect of chlorpromazine (1974), Thiamine (Proc. Pap. U. S. -Jpn. Semin, 2. Meeting), 2. Meeting, 213-221.
[Barchi 1974] Barchi, R.L. Thiamine triphosphatases in brain (1974), Thiamine (Proc. Pap. U. S. -Jpn. Semin, 2. Meeting), , 195-212.
[Penttinen 1981] Penttinen, H.K.; Uotila, L. The relation of the soluble thiamine triphosphatase activity of various rat tissues to nonspecific phosphatases (1981), Med. Biol., 59, 177-184.
[Ogawa 1982] Ogawa, K.; Sakai, M. Recent findings on ultracytochemistry of thiamin phosphatases (1982), Ann. N. Y. Acad. Sci., 378, 188-214.
[Nishimune 1987] Nishimune, T.; Hayashi, R. Hydrolysis and synthesis of thiamin triphosphate in bacteria (1987), J. Nutr. Sci. Vitaminol., 33, 113-127.
[Makarchikov 1992] Makarchikov, A.F.; Chernikevich, I.P. Purification and characterization of thiamine triphosphatase from bovine brain (1992), Biochim. Biophys. Acta, 1117, 326-332.
[Bettendorff 1996] Bettendorff, L.; Mastrogiacomo, F.; Kish, S.J.; Grisar, T. Thiamine, thiamine phosphates, and their metabolizing enzymes in human brain (1996), J. Neurochem., 66, 250-258.
[Bettendorff 1991a] Bettendorff, L.; Longree, I.; Wins, P.; Schoffeniels, E. Solubilization and thiamine triphosphatase from the electric organ of Electrophorus electricus (1991), Biochim. Biophys. Acta, 1073, 69-76.
[Makarchikov 1998] Makarchikov, A.F.; Chernikevich, I.P. Thiamine triphosphatase activity in bovine kidney (1998), Biochem. Mol. Biol. Int., 46, 115-123.
[Bettendorff 1991b] Bettendorff, L. Application of high-performance liquid chromatography to the study of thiamine metabolism and in particular thiamine triphosphatase (1991), J. Chromatogr., 566, 397-408.
[Makarchikov 2003] Makarchikov, A.F.; Lakaye, B.; Gulyai, I.E.; Czerniecki, J.; Coumans, B.; Wins, P.; Grisar, T.; Bettendorff, L. Thiamine triphosphate and thiamine triphosphatase activities: from bacteria to mammals (2003), Cell. Mol. Life Sci., 60, 1477-1488.
[Lakaye 2004a] Lakaye, B.; Makarchikov, A.F.; Wins, P.; Margineanu, I.; Roland, S.; Lins, L.; Aichour, R.; Lebeau, L.; El Moualij, B.; Zorzi, W.; Coumans, B.; Grisar, T.; Bettendorff, L. Human recombinant thiamine triphosphatase: purification, secondary structure and catalytic properties (2004), Int. J. Biochem. Cell Biol., 36, 1348-1364.
[Lakaye 2002] Lakaye, B.; Makarchikov, A.F.; Antunes, A.F.; Zorzi, W.; Coumans, B.; De Pauw, E.; Wins, P.; Grisar, T.; Bettendorff, L. Molecular characterization of a specific thiamine triphosphatase widely expressed in mammalian tissues (2002), J. Biol. Chem., 277, 13771-13777.
[Czerniecki 2004] Czerniecki, J.; Chanas, G.; Verlaet, M.; Bettendorff, L.; Makarchikov, A.F.; Leprince, P.; Wins, P.; Grisar, T.; Lakaye, B. Neuronal localization of the 25-kDa specific thiamine triphosphatase in rodent brain (2004), Neuroscience, 125, 833-840.
[Szyniarowski Piot 2005] Szyniarowski Piot, S.P.; Lakaye Bernar, L.B.; Czerniecki Ja, C.J.; Makarchikov Alexander , M.A.; Wins Pierr, W.P.; Margineanu Ilc, M.I.; Coumans Bernar, C.B.; Grisar Thierr, G.T.; Bettendorff Lucie, B.L. Pig tissues express a catalytically inefficient 25-kDa thiamine triphosphatase: insight in the catalytic mechanisms of this enzyme (2005), Biochim. Biophys. Acta, 1725, 93-102.
[Lakaye 2004b] Lakaye, B.; Verlaet, M.; Dubail, J.; Czerniecki, J.; Bontems, S.; Makarchikov, A.F.; Wins, P.; Piette, J.; Grisar, T.; Bettendorff, L. Expression of 25 kDa thiamine triphosphatase in rodent tissues using quantitative PCR and characterization of its mRNA (2004), Int. J. Biochem. Cell Biol., 36, 2032-2041.
[Song 2008] Song, J.; Bettendorff, L.; Tonelli, M.; Markley, J.L. Structural basis for the catalytic mechanism of mammalian 25-kDa thiamine triphosphatase (2008), J. Biol. Chem., 283, 10939-10948.
[Kovacevic 2008] Kovacevic, Z.; Fu, D.; Richardson, D.R. The iron-regulated metastasis suppressor, Ndrg-1: identification of novel molecular targets (2008), Biochim. Biophys. Acta, 1783, 1981-1992.
[Delvaux 2013] Delvaux, D.; Kerff, F.; Murty, M.R.; Lakaye, B.; Czerniecki, J.; Kohn, G.; Wins, P.; Herman, R.; Gabelica, V.; Heuze, F.; Tordoir, X.; Maree, R.; Matagne, A.; Charlier, P.; De Pauw, E.; Bettendorff, L. Structural determinants of specificity and catalytic mechanism in mammalian 25-kDa thiamine triphosphatase (2013), Biochim. Biophys. Acta, 1830, 4513-4523.
[Martinez 2015] Martinez, J.; Truffault, V.; Hothorn, X. Structural determinants for substrate binding and catalysis in triphosphate tunnel metalloenzymes (2015), J. Biol. Chem., 290, 23348-23360 .
[Kolas 2015] Kolas, I.; Makarchikov, A. Properties of chicken liver membrane-associated thiamine triphosphatase (2015), Ukr. Biochem. J., 87, 37-46 .